Organism: Acinetobacter baumannii (strain AYE)

Sub-pathway: L-leucine from 3-methyl-2-oxobutanoate
Step 2 of 4: 3-isopropylmalate dehydratase small subunit, gene leuD (ABAYE3359), UniProt B0V4L7, EC 4.2.1.33
  (2R,3S)-3-isopropylmalate = (2S)-2-isopropylmalate [RHEA:32287]
  Evidence for the pathway: by sequence model

Pathway: L-leucine biosynthesis (amino-acid biosynthesis) in Acinetobacter baumannii (strain AYE).
